CRTAP: pathway-derived functional interactions
Reactome functional interaction network. Organism: Homo sapiens.

CRTAP acts on [catalysis] COL10A1, COL11A1, COL11A2, COL12A1, COL13A1, COL14A1, COL15A1, COL16A1, COL17A1, COL18A1, COL19A1, COL1A1, COL1A2, COL20A1, COL21A1, COL22A1, COL23A1, COL24A1, COL25A1, COL26A1, COL27A1, COL28A1, COL2A1, COL3A1, COL4A1, COL4A2, COL4A3, COL4A4, COL4A5, COL4A6, COL5A1, COL5A2, COL5A3, COL6A1, COL6A2, COL6A3, COL7A1, COL8A1, COL8A2, COL9A1, COL9A2, COL9A3, SERPINH1.
CRTAP is acted on by [expression control] E2F1.
CRTAP is functionally linked, without direction, to [same complex] P3H1, PPIB.